Geranyl diphosphate biosynthesis in Artemisia spiciformis (Snowfield sagebrush) (Artemisia tridentata spiciformis)

Class: Isoprenoid biosynthesis

Sub-pathway: geranyl diphosphate from dimethylallyl diphosphate and isopentenyl diphosphate
Step 1 of 1: Farnesyl diphosphate synthase 1, gene FDS-1, UniProt Q7XYS9, EC 2.5.1.1, 2.5.1.10
  isopentenyl diphosphate + (2E)-geranyl diphosphate = (2E,6E)-farnesyl diphosphate + diphosphate [RHEA:19361]
  isopentenyl diphosphate + dimethylallyl diphosphate = (2E)-geranyl diphosphate + diphosphate [RHEA:22408]
  Cofactors: Mg(2+), Mn(2+)
  Function: Catalyzes the sequential condensation of isopentenyl pyrophosphate (IPP) with the allylic pyrophosphates, dimethylallyl pyrophosphate (DMAPP), and then with the resultant geranylpyrophosphate (GPP) to the ultimate product farnesyl pyrophosphate (FPP). Has a 4.5 time greater affinity for GPP versus DMAPP.
Step 1 of 1: Farnesyl diphosphate synthase 2, gene FDS-2, UniProt Q7XYT0, EC 2.5.1.1, 2.5.1.10
  isopentenyl diphosphate + (2E)-geranyl diphosphate = (2E,6E)-farnesyl diphosphate + diphosphate [RHEA:19361]
  isopentenyl diphosphate + dimethylallyl diphosphate = (2E)-geranyl diphosphate + diphosphate [RHEA:22408]
  Cofactors: Mg(2+), Mn(2+)
  Function: Catalyzes the sequential condensation of isopentenyl pyrophosphate (IPP) with the allylic pyrophosphates, dimethylallyl pyrophosphate (DMAPP), and then with the resultant geranylpyrophosphate (GPP) to the ultimate product farnesyl pyrophosphate (FPP). Has a greater affinity for DMAPP versus GPP.
